Biosynthesis of neocarzinostatin in Streptomyces carzinostaticus subsp. neocarzinostaticus

Organism: Streptomyces carzinostaticus subsp. neocarzinostaticus (NCBI taxon 167636)
Biosynthetic class: PKS, Iterative type I
Locus: AY117439.1, positions 10097-72712. Evidence linking the locus to the compound: Knock-out studies; Enzymatic assays; Gene expression correlated with compound production
Annotation: completeness complete, quality questionable.

Compounds
- neocarzinostatin: C35H33NO12, 659.2003 Da; SMILES C[C@@H]1[C@@H]([C@@H]([C@H]([C@H](O1)O[C@H]\2[C@@H](C=C3/C2=C\C#C[C@@H]4[C@@](O4)(C#C3)[C@H]5COC(=O)O5)OC(=O)C6=C(C=CC7=C(C=C(C=C76)OC)C)O)NC)O)O; bioactivity: antibacterial, cytotoxic; database ids pubchem:447545

Assembly line
Module 1 on ncsB (PKS modular): ketosynthase - acyltransferase - dehydratase - ketoreductase - ACP. iterative
Module 2 on ncsE (PKS modular): ketosynthase - acyltransferase - ketoreductase (stereochemistry A) - dehydratase - ACP - ACP. iterative

Genes, in cluster order
- ncsC4 (AAM77980.1): NDP-hexose-4-ketoreductase. role: tailoring; domains RmlD_sub_bind
- ncsC3 (AAM77981.1): aminotransferase. role: tailoring
- ncsORF13 (AAM77982.1): Unknown
- ncsORF14 (AAM77983.1): Unknown
- ncsB1 (AAM77984.1): O-methyltransferase. role: tailoring (shown by activity assay)
- ncsORF16 (AAM77985.1): Unknown
- ncsB (AAM77986.1): iterative type I polyketide synthase. role: scaffold biosynthesis; domain order PKS_KS(Modular-KS) - PKS_AT - PKS_DH - PKS_KR - ACP
- ncsB2 (AAM77987.1): adenylate ligase. role: activation / processing (shown by activity assay); domain order AMP-binding
- ncsORf19 (AAM77988.1): membrane protein
- ncsC (AAM77989.1): NDP-hexose synthetase. role: activation / processing; domains NTP_transf_3
- ncsC1 (AAM77990.1): NDP-hexose-4,6-dehydratase. role: tailoring; domain order NAD_binding_4
- ncsC5 (AAM77991.1): N-methyltransferase. role: tailoring
- ncsC6 (AAM77992.1): glycosyltransferase. role: tailoring; domains Glycos_transf_2
- ncsORF24 (AAM77993.1): Unknown
- ncsA (AAM77994.1): neocarzinostatin apoprotein. role: resistance/immunity (shown by activity assay); domains Neocarzinostat
- ncsF1 (AAM77995.1): epoxide hydrolase. role: tailoring (shown by activity assay); domains PF00561
- ncsB4 (AAM77996.1): esterase/hydrolase. role: tailoring; domains PF00561, Abhydrolase_6
- ncsB3 (AAM77997.1): cytochrome P-450. role: tailoring; domains p450
- ncsORF29 (AAM77998.1): hydroxylase
- ncsA2 (AAM77999.1): transmembrane transporter. role: transport
- ncsR4 (AAM78000.1): transcriptional regulator. role: regulation
- ncsORF32 (AAM78001.1): oxidase. predicted role: biosynthetic, additional
- ncsF2 (AAM78002.1): epoxide hydrolase. role: tailoring (shown by activity assay); domains PF00561
- ncsORF34 (AAM78003.1): hydroxylase. predicted role: biosynthetic, additional
- ncsE11 (AAM78004.1): Unknown
- ncsE9 (AAM78005.1): oxidoreductase
- ncsE8 (AAM78006.1): Unknown
- ncsR6 (AAM78007.1): transcriptional regulator. role: regulation
- ncsR5 (AAM78008.1): transcriptional regulator. role: regulation
- ncsE7 (AAM78009.1): cytochrome P-450. predicted role: biosynthetic, additional; domains p450
- ncsE6 (AAM78010.1): flavin reductase. predicted role: biosynthetic, additional
- ncsE10 (AAM78011.1): thioesterase. role: scaffold biosynthesis (shown by activity assay)
- ncsE (AAM78012.1): warhead-forming iterative polyketide synthase. role: scaffold biosynthesis (shown by activity assay); domain order PKS_KS(Enediyne-KS) - PKS_AT - PKS_KR - PKS_DH
- ncsE5 (AAM78013.1): putative transporter
- ncsE4 (AAM78014.1): Unknown
- ncsE3 (AAM78015.1): Unknown
- ncsE2 (AAM78016.1): Unknown
- ncsE1 (AAM78017.1): Unknown. predicted role: regulatory
- ncsORF49 (AAM78018.1): transposase. predicted role: other
- ncsR7 (AAM78019.1): transcriptional regulator. role: regulation
- ncsR3 (AAM78020.1): transcriptional regulator. role: regulation
- ncsC2 (AAM78021.1): NDP-hexose-2,3-dehydratase. role: regulation; domains RmlD_sub_bind
- ncsR2 (AAM78022.1): butyrolactone receptor. role: regulation
- ncsR1 (AAM78023.1): transcriptional regulator. role: regulation (shown by knock-out); domains AfsA
- ncsORF55 (AAM78024.1): Unknown
- ncsORF56 (AAM78025.1): Unknown

References: PMID 15797213, PMID 17539640, PMID 18223152, PMID 18387946, PMID 19702337, PMID 20704329